Type: synthetic organic, approved drug

Targets:
- COX-1 [PTGS1] (inhibitor, inhibition; pIC50 5.9; human; PMID 20541701)
- COX-2 [PTGS2] (inhibitor, inhibition; pIC50 5.5; human; PMID 20541701)
- Retinoid X receptor-α [RXRA] (antagonist; pIC50 4.1; human; PMID 20541701)

Ligand: sulindac